sFLT1-VEGFA complex
Homo sapiens, CORUM

The soluble receptor sVEGFR-1 is mainly complexed with VEGFA or PGF (PIGF-2) ligands, only 5-10% remains detectable as free, uncomplexed receptor protein. In amniotic fluids sFLT1 (sVEGFR-1) acts as a sink for exogenous VEGF165 and PLGF-2. Therefore, sFLT1 (sVEGFR-1) may reduce the VEGFA and PGF ligand binding to transmembrane receptors and interfere with their signal transduction. The naturally occuring sVEGFR-1 is a splice variant of the FLT-1 gene.

Synonyms: sVEGFR-1-VEGFA complex
Functions: vascular endothelial growth factor signaling pathway; regulation of angiogenesis; vascular endothelial growth factor receptor signaling pathway
Cell line: HUVECs
Purification: anti bait coimmunoprecipitation
Reference: PMID 10780661

Subunits (2):
- FLT1 (fms related receptor tyrosine kinase 1): Vascular endothelial growth factor receptor 1
- VEGFA (vascular endothelial growth factor A): Vascular endothelial growth factor A, long form
